ARSI (Homo sapiens): relations recorded in Comparative Toxicogenomics Database
This database curates links between chemicals and genes. Its gene-to-gene pairs are inferred by rule, often only because both genes are linked to the same chemical, so the cited papers may not show a direct effect.

ARSI has its expression controlled by TGFB1 [PMID 30165855].
ARSI is affected by (-)-epigallocatechin 3-gallate [PMID 22079256]; 17beta-estradiol [PMID 30165855]; 2,3,7,8-tetrachlorodibenzodioxine [PMID 26159488]; CGP 52608 [PMID 28238834]; Resveratrol [PMID 23557933]; Silver [PMID 26014281]; aflatoxin B1 [PMID 30157460]; aldehyde [PMID 25014914]; benzo[a]pyrene [PMID 27901495]; butan-1-ol [PMID 29432896]; butanal [PMID 26079696]; calcitriol [PMID 16002434]; cisplatin [PMID 27392435]; dicrotophos [PMID 28302478]; endosulfan [PMID 26159488]; entinostat [PMID 27188386]; leflunomide [PMID 28988120]; pentanal [PMID 26079696]; potassium chromate [PMID 22079256]; propanal [PMID 26079696]; silicon dioxide [PMID 25895662]; sodium arsenite [PMID 22714537]; urethane [PMID 28818685]; valproic acid [PMID 23179753, 29154799].
ARSI is in a complex with RORA.